Pyrimidine Metabolism in Saccharomyces cerevisiae
Subsystem of OptFlux repository model iMH805_775, a genome-scale metabolic model of Saccharomyces cerevisiae. It holds 1 reaction.

reaction | equation | compartment | EC | gene rule | PMID
acetyl-CoA synthetase nuclear | Acetate + ATP + CoA ⇌ Acetyl-CoA + AMP + Diphosphate | nucleus | 6.2.1.1 | - | 16857587